Organism: Shigella sonnei (strain Ss046)

Member: GTP 3',8-cyclase, gene moaA (SSON_0760), UniProt Q3Z403, EC 4.1.99.22
  GTP + AH2 + S-adenosyl-L-methionine = (8S)-3',8-cyclo-7,8-dihydroguanosine 5'-triphosphate + 5'-deoxyadenosine + L-methionine + A + H(+) [RHEA:49576]
  Cofactors: [4Fe-4S] cluster
  Function: Catalyzes the cyclization of GTP to (8S)-3',8-cyclo-7,8-dihydroguanosine 5'-triphosphate.
  Evidence for the pathway: by sequence model
Member: Cyclic pyranopterin monophosphate synthase, gene moaC (SSON_0762), UniProt Q3Z401, EC 4.6.1.17
  (8S)-3',8-cyclo-7,8-dihydroguanosine 5'-triphosphate = cyclic pyranopterin phosphate + diphosphate [RHEA:49580]
  Function: Catalyzes the conversion of (8S)-3',8-cyclo-7,8-dihydroguanosine 5'-triphosphate to cyclic pyranopterin monophosphate (cPMP).
  Evidence for the pathway: by sequence model

Pathway: molybdopterin biosynthesis (cofactor biosynthesis) in Shigella sonnei (strain Ss046).
